Glucocorticoid and mineralocorticoid receptor agonists/antagonists
KEGG reference pathway map07225
Class: Pathway map

Compounds
* Progesterone (C00410)
* Cortisol (C00735)
* Cortisone (C00762)
* Aldosterone (C01780)

References
* Yamakawa K. et al. [Medicinal Chemistry (5th ed)] (In Japanase) Kodansha Scientific
* Tanaka C. and Kato R. (eds). [New pharmacology (revision 5th ed)] (In Japanese) Nankodo
